Organism: Homo sapiens

Ligands in cell-cell communication lists:
1. Cholesterol: listed by MEBOCOST, MetaLinksDB; metabolite nuclear receptor; metabolite binding; score 814; metabolite activation
2. Cholesterol (made or released through CEL): listed by CellChatDB v2, CellPhoneDB v5; Cholesterol signalling; non-protein signaling; Signaling by Cholesterol; ligand-receptor; PMID 12467577
3. Cholesterol (made or released through DHCR24): listed by CellChatDB v2, CellPhoneDB v5; Cholesterol signalling; non-protein signaling; Signaling by Cholesterol/Desmosterol; ligand-receptor; PMID 12467577
4. Cholesterol (made or released through DHCR7): listed by CellChatDB v2, CellPhoneDB v5; Cholesterol signalling; non-protein signaling; Signaling by Cholesterol/Desmosterol; ligand-receptor; PMID 12467577
5. Cholesterol (made or released through LIPA): listed by CellChatDB v2, CellPhoneDB v5; Cholesterol signalling; non-protein signaling; Signaling by Cholesterol; ligand-receptor; PMID 12467577
6. 7alpha-Hydroxycholesterol: listed by MetaLinksDB; metabolite binding; score 635
7. 7beta-Hydroxycholesterol: listed by MetaLinksDB; metabolite binding; score 635
8. CEL (Bile salt-activated lipase): listed by OmniPath ligrecextra; PMID 12467577
9. Cholesterol sulfate: listed by MetaLinksDB; metabolite binding; score 962; metabolite inhibition; metabolite activation
10. DHCR24 (Delta(24)-sterol reductase): listed by OmniPath ligrecextra; PMID 12467577
11. LIPA (Lysosomal acid lipase/cholesteryl ester hydrolase): listed by OmniPath ligrecextra; PMID 12467577
12. Stearic acid: listed by MetaLinksDB; metabolite binding; score 724
13. all-trans-Retinoic acid: listed by MetaLinksDB; metabolite binding; score 816; metabolite activation

Receptor: RORA
Protein name: Nuclear receptor ROR-alpha